Organism: Escherichia coli K-12 MG1655
General function: plasma membrane

Gene Ontology
Function: integral component of membrane; plasma membrane

Protein: Uncharacterized protein YfjW (yfjW, b2642, UniProt P52138)